(4S)-carveol and (4S)-dihydrocarveol degradation

Source: MetaCyc pathway diagram

Processes:
1. (4S,6S)-cis-carveol + oxidized DCPIP => H+ + reduced DCPIP + (+)-carvone
   catalysed by: LimC
2. (+)-trans-carveol + NAD+ => (+)-carvone + NADH + H+
   catalysed by: (+)-trans-carveol dehydrogenase (needs or is activated by NAD+)
3. (+)-carvone + A(H2) => A + (-)-isodihydrocarvone
   catalysed by: carvon reductase
4. NAD+ + (-)-neoisodihydrocarveol => H+ + NADH + (-)-isodihydrocarvone
   catalysed by: NAD+-dependent dihydrocarveol dehydrogenase
5. NAD+ + (-)-isodihydrocarveol => NADH + H+ + (-)-isodihydrocarvone
   catalysed by: NAD+-dependent dihydrocarveol dehydrogenase
6. (-)-isodihydrocarvone + NADPH + O2 + H+ => (4S,7R)-4-isopropenyl-7-methyloxepan-2-one + NADP+ + H2O
   catalysed by: monocyclic monoterpene ketone monooxygenase (needs or is activated by FAD) (inhibited by Hg2+, Zn2+)
7. H2O + (4S,7R)-4-isopropenyl-7-methyloxepan-2-one => (3S,6R)-6-hydroxy-3-isopropenyl-heptanoate + H+
   catalysed by: MlhB (inhibited by 2-bromo-4'-nitroacetophenone)
8. (3S,6R)-6-hydroxy-3-isopropenyl-heptanoate + NAD+ => (3S)-3-isopropenyl-6-oxoheptanoate + H+ + NADH
   catalysed by: 6-hydroxy-3-isopropenylheptanoate dehydrogenase
9. ATP + (3S)-3-isopropenyl-6-oxoheptanoate + coenzyme A => (3S)-3-isopropenyl-6-oxoheptanoyl-CoA + phosphate + ADP
   catalysed by: 3-isopropenyl-6-oxoheptanoyl-CoA synthetase
10. (-)-isodihydrocarvone => (-)-dihydrocarvone
   catalysed by: iso-dihydrocarvone isomerase
11. (+)-dihydrocarveol + NAD+ => H+ + NADH + (-)-dihydrocarvone
   catalysed by: NAD+-dependent dihydrocarveol dehydrogenase
12. NAD+ + (-)-neodihydrocarveol => (-)-dihydrocarvone + NADH + H+
   catalysed by: NAD+-dependent dihydrocarveol dehydrogenase
13. (-)-dihydrocarvone + H+ + O2 + NADPH => (3S,6S)-6-isopropenyl-3-methyloxepan-2-one + NADP+ + H2O
   catalysed by: monocyclic monoterpene ketone monooxygenase (needs or is activated by FAD) (inhibited by Hg2+, Zn2+)
14. (3S,6S)-6-isopropenyl-3-methyloxepan-2-one + H2O => (5S)-6-hydroxy-5-isopropenyl-2-methylhexanoate + H+
   catalysed by: MlhB (inhibited by 2-bromo-4'-nitroacetophenone)

Identifier: PWY-5927
